acetylene degradation (anaerobic)

Organisms with evidence: Syntrophotalea acetylenica, Clostridium acetobutylicum ATCC 824, Corynebacterium glutamicum ATCC 13032, Saccharomyces cerevisiae, Zea mays, Chlamydomonas reinhardtii, Homo sapiens, Cupriavidus pinatubonensis JMP134, Streptococcus mutans, Escherichia coli str. K-12 substr. MG1655, Solanum tuberosum, Lathyrus oleraceus, Nicotiana tabacum, Salmonella enterica subsp. enterica serovar Typhimurium str. LT2, Pseudomonas putida F1, Pseudomonas sp. CF600, Bilophila wadsworthia, Fructilactobacillus sanfranciscensis, Clostridium acetobutylicum, Mycoplasmoides pneumoniae M129, Paracoccus denitrificans, Roseovarius nubinhibens ISM, Thermotoga maritima, Clostridium kluyveri, Methanosarcina thermophila, Acetoanaerobium sticklandii
Source: MetaCyc
The source copy stores no step order; order and directions below are inferred from shared metabolites.

Reactions in order:
1. acetylene + H2O => acetaldehyde (EC 4.2.1.112; R141-RXN)
   enzyme: acetylene hydratase [Pelobacter acetylenicus], encoded by ahy (Q71EW5); cofactors: bis(guanylyl tungstenpterin) cofactor, a [4Fe-4S] iron-sulfur cluster; inhibited by propyne (competitive), carbon monoxide (competitive), 4-ethynyltoluene (competitive), acetylenedicarboxylate (competitive), propynoate (competitive), hydrogen cyanide (competitive)
2. ethanol + NAD+ <=> acetaldehyde + NADH + H+ (EC 1.1.1.1; ALCOHOL-DEHYDROG-RXN)
   enzyme: alcohol dehydrogenase, gene not recorded
   enzyme: alcohol dehydrogenase [Clostridium acetobutylicum], encoded by adhE (CA_P0162)
   enzyme: ethanol dehydrogenase [Corynebacterium glutamicum], encoded by fadH (Q8NTI8); activated by Zn2+; inhibited by EDTA
   enzyme: alcohol dehydrogenase [Saccharomyces cerevisiae], encoded by ADH5 (YBR145W)
   enzyme: alcohol dehydrogenase [Zea mays], encoded by ADH1 (P00333)
   enzyme: alcohol dehydrogenase [Chlamydomonas reinhardtii], encoded by ADH1 (A8JI07); located in chloroplast
   enzyme: ethanol dehydrogenase [Saccharomyces cerevisiae], encoded by ADH1 (YOL086C), ADH3 (YMR083W), ADH2 (YMR303C)
   enzyme: ethanol:NAD+ oxidoreductase [Homo sapiens], encoded by ADH1B (P00325); inhibited by N-isopropylformamide, a sulfoxide, 4-methylpyrazole
   enzyme: ethanol dehydrogenase, gene not recorded
   enzyme: ethanol dehydrogenase [Ralstonia eutropha], encoded by furX (Q46UZ9)
   enzyme: NAD-dependent alcohol dehydrogenase [Streptococcus mutans], encoded by adhE (P72480)
   enzyme: ethanol dehydrogenase [Escherichia coli], encoded by adhE (b1241); cofactors: Fe2+; activated by 3-pyridinecarboxaldehyde adenine dinucleotide, NAD+, a thiol; inhibited by AMP, ADP-D-ribose, AMP (competitive), guaiacol, benzaldehyde (competitive); located in cytosol
   enzyme: alcohol dehydrogenase [Solanum tuberosum], encoded by ADH1 (P14673)
   enzyme: ethanol dehydrogenase [Escherichia coli], encoded by adhP (b1478); inhibited by 4-methylpyrazole (noncompetitive), pyrazole (noncompetitive); located in cytosol
   enzyme: alcohol dehydrogenase, gene not recorded; inhibited by pyrazole
   enzyme: alcohol dehydrogenase [Pisum sativum], encoded by adh (P12886)
   enzyme: alcohol dehydrogenase [Nicotiana tabacum], encoded by ADH2 (Q6IVK8)
   enzyme: alcohol dehydrogenase [Salmonella enterica], encoded by eutG
3. acetaldehyde + coenzyme A + NAD+ <=> acetyl-CoA + NADH + H+ (EC 1.2.1.10; ACETALD-DEHYDROG-RXN)
   enzyme: acylating aldehyde dehydrogenase [Pseudomonas putida], encoded by todI (Q51949)
   enzyme: acetaldehyde dehydrogenase [Clostridium acetobutylicum], encoded by adhE (CA_P0162)
   enzyme: acetaldehyde dehydrogenase [Escherichia coli], encoded by adhE (b1241); cofactors: Fe2+; activated by a thiol, 3-pyridinecarboxaldehyde adenine dinucleotide, NAD+; inhibited by AMP (competitive), guaiacol, ADP-D-ribose, benzaldehyde (competitive), AMP; located in cytosol
   enzyme: acetaldehyde dehydrogenase (acetylating) [Salmonella enterica], encoded by eutE (STM2463)
   enzyme: acetaldehyde dehydrogenase (acetylating) [Escherichia coli], encoded by mhpF (b0351); inhibited by acetaldehyde (competitive); located in cytosol
   enzyme: acetaldehyde dehydrogenase [Chlamydomonas reinhardtii], encoded by ADH1 (A8JI07); located in chloroplast
   enzyme: acetaldehyde dehydrogenase [Escherichia coli], encoded by eutE (b2455); located in cytosol
   enzyme: acetaldehyde dehydrogenase, gene not recorded
   enzyme: aldehyde dehydrogenase, gene not recorded
   enzyme: acetaldehyde dehydrogenase (acylating) [Pseudomonas sp. CF600], encoded by dmpF (Q52060)
   enzyme: acetaldehyde dehydrogenase (acetylating) [Bilophila wadsworthia], encoded by adhE (HMPREF0179_00640)
   enzyme: acetaldehyde dehydrogenase [Pseudomonas putida], encoded by cmtH
   follows step 1
4. phosphate + acetyl-CoA <=> acetyl phosphate + coenzyme A (EC 2.3.1.8; PHOSACETYLTRANS-RXN)
   enzyme: phosphotransacetylase [Lactobacillus sanfranciscensis], encoded by pta (Q9F1X6)
   enzyme: phosphotransacetylase [Clostridium acetobutylicum], encoded by pta (CA_C1742); activated by K+, ammonium; inhibited by Na+
   enzyme: phosphate acetyltransferase [Escherichia coli], encoded by pta (b2297); activated by phosphoenolpyruvate, pyruvate; inhibited by NADH (noncompetitive), pyruvate, NADPH (noncompetitive), phosphoenolpyruvate, ATP (noncompetitive), ADP (noncompetitive); located in cytosol
   enzyme: phosphotransacetylase, gene not recorded; cofactors: K+; inhibited by phosphate, Na+, sulfate, arsenate
   enzyme: phosphate acetyltransferase [Mycoplasma pneumoniae], encoded by pta (MPN_428); located in cytosol
   enzyme: phosphotransacetylase, gene not recorded
   enzyme: phosphate acetyltransferase [Paracoccus denitrificans], encoded by pta (P39197)
   enzyme: phosphate acetyltransferase, gene not recorded
   enzyme: phosphate acetyltransferase [Roseovarius nubinhibens], encoded by pta (A3SR26)
   enzyme: phosphate acetyltransferase [Escherichia coli], encoded by eutD (b2458); activated by pyruvate; located in cytosol
   enzyme: phosphate acetyltransferase [Chlamydomonas reinhardtii], encoded by PAT2 (A8IZZ9); located in chloroplast
   enzyme: phosphate acetyltransferase [Thermotoga maritima], encoded by pta (TM_1130); activated by Mg2+, ammonium chloride; inhibited by ammonium sulfate; located in cytosol
   enzyme: phosphate acetyltransferase [Salmonella enterica], encoded by pduL (STM2047)
   enzyme: phosphate acetyltransferase [Clostridium kluyveri], encoded by pta (A5N801)
   enzyme: phosphate acetyltransferase [Methanosarcina thermophila], encoded by pta; located in plasma membrane
5. ADP + acetyl phosphate <=> ATP + acetate (EC 2.7.2.15, 2.7.2.1; ACETATEKIN-RXN)
   enzyme: acetate kinase [Salmonella enterica], encoded by eutP (STM2469), eutQ (STM2468)
   enzyme: acetate kinase, gene not recorded
   enzyme: acetate kinase [[Clostridium] sticklandii], encoded by ackA (E3PRH0)
   enzyme: acetate kinase [Escherichia coli], encoded by purT (b1849); located in cytosol
   enzyme: acetate kinase [Thermotoga maritima], encoded by ackA (TM_0274); cofactors: Mn2+; located in cytosol
   enzyme: acetate kinase [Clostridium acetobutylicum], encoded by ackA (CA_C1743); cofactors: Mn2+; inhibited by p-hydroxymercuribenzoate, Hg2+
   enzyme: acetate kinase, gene not recorded (protein Ack); cofactors: Mg2+; inhibited by phenylglyoxal, diethylpyrocarbonate
   enzyme: acetate kinase, gene not recorded; activated by Mg2+ (allosteric)
   enzyme: acetate kinase [Escherichia coli], encoded by ackA (b2296); cofactors: Mg2+; inhibited by p-chloromercuribenzoate; located in cytosol
   enzyme: acetate kinase [Chlamydomonas reinhardtii], encoded by ACK1 (A8J000); located in chloroplast
   enzyme: acetate kinase [Clostridium kluyveri], encoded by ackA (CKL_1391)
   enzyme: acetate kinase [Mycoplasma pneumoniae], encoded by ackA (MPN_533); located in cytosol
   enzyme: acetate kinase [Methanosarcina thermophila], encoded by ack

Genes (27): ahy, adhE, fadH, ADH5, ADH1, ADH1B, ADH3, furX, adhP, adh, ADH2, eutG, todI, eutE, mhpF, dmpF, cmtH, pta, eutD, PAT2, pduL, eutP, ackA, purT, ACK1, eutQ, ack

Identifier: P161-PWY
Synonyms: acetylene fermentation
Pathway class: Fermentation to Acetate; Pyruvate Fermentation to Ethanol
Expected taxonomic range: Bacteria
Key reactions: acetylene hydratase
